Reaction: H(+) (MNXM1) [side 1] + ADP (MNXM40333) [side 1] + Xylobiose (MNXM741545) [side 1] + phosphate (MNXM9) [side 1] = ATP (MNXM3) [side 1] + Xylobiose (MNXM741545) [side 2] + H2O (WATER) [side 1]
Mass and charge balanced. Transport between compartments.
Compounds:
- H(+) (MNXM1; mnx:PROTON), H, charge 1, SMILES [H+]
- ADP (MNXM40333; chebi:456216), C10H12N5O10P2, charge -3, SMILES NC1=NC=NC2=C1N=CN2[C@@H]1O[C@H](COP(=O)([O-])OP(=O)([O-])[O-])[C@@H](O)[C@H]1O
- Xylobiose (MNXM741545; biggM:xylb)
- phosphate (MNXM9; chebi:43474), HO4P, charge -2, SMILES [H]OP(=O)([O-])[O-]
- ATP (MNXM3; chebi:30616), C10H12N5O13P3, charge -4, SMILES NC1=NC=NC2=C1N=CN2[C@@H]1O[C@H](COP(=O)([O-])OP(=O)([O-])OP(=O)([O-])[O-])[C@@H](O)[C@H]1O
- H2O (WATER; mnx:WATER), H2O, charge 0, SMILES [H]O[H]

The same reaction in each source database:
- BiGG: ADP C10H12N5O10P2 [cytosol] + H+ [cytosol] + Phosphate [cytosol] + Xylobiose [cytosol] = ATP C10H12N5O13P3 [cytosol] + H2O H2O [cytosol] + Xylobiose [extracellular]

Names: Xylobiose ABC transport

Source identifiers: BiGG XYLBabc
MetaNetX MNXR105252
